EC 3.2.1.70, glucan 1,6-alpha-glucosidase (SABIO-RK enzyme)
Other names: glucan 6-alpha-D-glucohydrolase; exo-1,6-beta-glucosidase; glucodextrinase; glucan alpha-1,6-D-glucohydrolase
Class: Hydrolases > Glycosidases > Hydrolysing O-glycosyl compounds

Reactions measured:
- H2O + Isomaltose <-> 2 alpha-D-Glucose
- H2O + p-Nitrophenyl-alpha-D-glucoside <-> alpha-D-Glucose + p-Nitrophenol
- H2O + Isomaltotriose <-> alpha-D-Glucose + Isomaltose
- H2O + Panose <-> alpha-D-Glucose + Maltose
- H2O + Dextran <-> alpha-D-Glucose + Dextran
- H2O + Isomaltotetraose <-> alpha-D-Glucose + Isomaltotriose
- H2O + Isomaltohexaose <-> alpha-D-Glucose + Isomaltopentaose
- H2O + Isomaltoheptaose <-> alpha-D-Glucose + Isomaltohexaose
- H2O + Isomaltopentaose <-> alpha-D-Glucose + Isomaltotetraose